11-hydroxyandrostenedione
Homo sapiens, Comparative Toxicogenomics Database, MeSH C003582

Interactions in context:
- AGT protein results in increased secretion of 11-hydroxyandrostenedione (PMID 28235592)
